Interplay between Autophagy and Redox Signaling in Cardiovascular Diseases
The Interplay between Autophagy and Redox Signaling in Cardiovascular Diseases. Barbora Boťanská, et al. Cells. 2022 Apr;11(7):1203. PMC8997791, F2

Role of protein kinase pathways in interplay between Nrf2 signaling and autophagy. Abbreviations: ROS—reactive oxygen species, AMPK—AMP-activated protein kinase, ERK—extracellular signal-regulated kinase, PI3K/Akt—phosphatidylinositol 3-kinase/Akt kinase, JNK—c-Jun N-terminal kinase, TAK1—TGF-β-activated kinase 1, ULK—Unc-51-like autophagy activating kinase, mTOR—mammalian target of rapamycin, LC3II—microtubule-associated protein light chain 3-II, UBA domain—ubiquitin-associated domain, KIR domain—KEAP1 interacting region, LIR domain—(LC3)-interacting region, Keap1—kelch-like ECH-associated protein 1, Nrf2—nuclear factor erythroid 2-related factor 2, ARE—antioxidant response element, Atg— AuTophaGy-related proteins. Red color represents components of redox signaling. Blue color represents protein kinases affecting Nrf2 and autophagy. Green color represents components of Nrf2 signaling pathway. Yellow color represents components of autophagy pathway. Dashed line arrows represent the connection/fusion between the two components. Details are provided in the text.

Candidate Homo sapiens genes, from OCR of the figure and alias matching: ATG5, ATG7, MTOR, KEAP1
Candidate Mus musculus genes, from OCR of the figure and alias matching: 106821731, Atg5, Atg7, Mtor, Keap1
